Dikicioglu2018 - Genome-scale metabolic model of Saccharomyces cerevisiae including comprehensive iron metabolism network (BioModels MODEL1709260000): Arachidonic acid metabolism
Organism: Saccharomyces cerevisiae S288C
2 reactions and 1 gene.
The model assigns no subsystems; reactions are grouped by the KEGG pathway of their KEGG reaction, so a group may be only a fragment of its pathway.

1. leukotriene A4 hydrolase (r_0707)
   H2O + leukotriene A4 <=> leukotriene B4  (cytoplasm)
   Genes: LAP2
   Evidence: PMID 11601994

2. leukotriene A4 hydrolase (r_0708)
   H2O + leukotriene A4 <=> leukotriene B4  (nucleus)
   Genes: LAP2
   Evidence: PMID 11601994